Compound: 4-Fluorocyclohexadiene-cis,cis-1,2-diol
KEGG compound C16483

[Properties]
Formula: C6H7FO2
Exact mass: 130.0430
Mol weight: 130.12

[Reactions]
Fluorobenzene + NADH + Oxygen + H+ <=> 4-Fluorocyclohexadiene-cis,cis-1,2-diol + NAD+ (R08103, EC 1.14.12.-)
4-Fluorocyclohexadiene-cis,cis-1,2-diol + NAD+ <=> 4-Fluorocatechol + NADH + H+ (R08105, EC 1.3.1.-)

[Pathways]
Fluorobenzoate degradation (map00364)
Microbial metabolism in diverse environments (map01120)
Degradation of aromatic compounds (map01220)

[Cross-references]
PubChem: 47205779
ChEBI: 80525
J-GLOBAL: J2.502.676D
